# Sodium-dependent serotonin transporter (gene SLC6A4, UniProt P31645, HMDBP02165, locus 17q11.2); also called 5HT transporter, 5HTT, Solute carrier family 6 member 4

Organism: Homo sapiens
Type: transporter
Location: Cell membrane; Endomembrane system; Endosome membrane; Multi-pass membrane protein; Multi-pass membrane protein; Multi-pass membrane protein
General function: Involved in neurotransmitter:sodium symporter activity
Specific function: Serotonin transporter whose primary function in the central nervous system involves the regulation of serotonergic signaling via transport of serotonin molecules from the synaptic cleft back into the pre-synaptic terminal for re-utilization. Plays a key role in mediating regulation of the availability of serotonin to other receptors of serotonergic systems. Terminates the action of serotonin and recycles it in a sodium-dependent manner.
Domains: SNF (PF00209), 5HT_transporter (PF03491)

## Pathways
3-Methylthiofentanyl Action Pathway (SMP00679); Alfentanil Action Pathway (SMP00413); Alvimopan Action Pathway (SMP00685); Anileridine Action Pathway (SMP00674); Benzocaine Action Pathway (SMP00392); Bupivacaine Action Pathway (SMP00393); Buprenorphine Action Pathway (SMP00684); Carfentanil Action Pathway (SMP00414); Chloroprocaine Action Pathway (SMP00394); Citalopram Action Pathway (SMP00424); Citalopram Metabolism Pathway (SMP00627); Cocaine Action Pathway (SMP00395); Codeine Action Pathway (SMP00405); Desipramine Action Pathway (SMP00423); Desipramine Metabolism Pathway (SMP00626); Dezocine Action Pathway (SMP00676); Dibucaine Action Pathway (SMP00396); Dihydromorphine Action Pathway (SMP00689); Dimethylthiambutene Action Pathway (SMP00680); Diphenoxylate Action Pathway (SMP00675); Escitalopram Action Pathway (SMP00425); Ethylmorphine Action Pathway (SMP00681); Fentanyl Action Pathway (SMP00415); Fluoxetine Action Pathway (SMP00426); Fluoxetine Metabolism Pathway (SMP00646); Heroin Action Pathway (SMP00407); Hydrocodone Action Pathway (SMP00411); Hydromorphone Action Pathway (SMP00410); Imipramine Action Pathway (SMP00422); Imipramine Metabolism Pathway (SMP00625); Ketobemidone  Action Pathway (SMP00690); Levallorphan Action Pathway (SMP00683); Levobupivacaine Action Pathway (SMP00397); Levomethadyl Acetate Action Action Pathway (SMP00677); Levorphanol Action Pathway (SMP00673); Lidocaine (Local Anaesthetic) Action Pathway (SMP00398); Mepivacaine Action Pathway (SMP00399); Methadone Action Pathway (SMP00408); Methadyl Acetate Action Pathway (SMP00678); Morphine Action Pathway (SMP00406); Nalbuphine Action Pathway (SMP00691); Naloxone Action Pathway (SMP00688); Naltrexone Action Pathway (SMP00687); Nicotine Action Pathway (SMP00431); Oxybuprocaine Action Pathway (SMP00400); Oxycodone Action Pathway (SMP00409); Oxymorphone Action Pathway (SMP00412); Pentazocine Action Pathway (SMP00686); Prilocaine Action Pathway (SMP00401); Procaine Action Pathway (SMP00402); Proparacaine Action Pathway (SMP00403); Propoxyphene Action Pathway (SMP00672); Remifentanil Action Pathway (SMP00416); Ropivacaine Action Pathway (SMP00404); Serotonergic synapse (map04726); Sufentanil Action Pathway (SMP00417); Tramadol Action Action Pathway (SMP00671); Venlafaxine Metabolism Pathway (SMP00636)

## Associated metabolites
Sodium; Imipramine; Venlafaxine; Citalopram; Dextromethorphan; Serotonin; Escitalopram; Sertraline; Fluvoxamine (PMID 11304754, 11817517, 12208313, 12695316, 15170064, 11166521, 12721776, 16316311, 18568110, 20687077); Phentermine (PMID 17459426, 14675103, 16380550, 10458725, 16644904); Tramadol (PMID 16427041, 1596676, 8955860); N-Desmethylcitalopram (PMID 10063489, 10188639, 10546982, 11180498, 11300876, 15955412, 7548008, 9537821, 19616061, 19500602); Atomoxetine (PMID 9537821); Protriptyline (PMID 9672904, 8767026, 9928259, 9694957, 9537821, 1476595); Methylphenidate (PMID 10199939, 10414438, 17154506); Duloxetine (PMID 15695064, 16032412, 16650830, 17335951, 14744476, 9669506, 12481192, 2784100, 15316838, 18408530, 15892657, 20432324, 19480470, 16199241); Nortriptyline (PMID 14604448, 16855451, 11027924, 14744476, 12640215, 9537821); Amoxapine (PMID 7984281, 9537821); Mazindol (PMID 9537821); Trazodone (PMID 9537821); O-Desmethylverapamil (D-702) (PMID 9537821, 2940099); Paroxetine (PMID 10869387, 10980326, 10987842, 11027924, 11530128, 9537821); Trimipramine (PMID 16388933, 9537821); Minaprine (PMID 17139284, 17016423); Cocaine (PMID 12057823, 10366604, 8302852, 15351386, 9537821); Sibutramine (PMID 17544870, 17284621, 15685250, 16678551, 12417543, 15944869, 19475780, 18671470, 15382615, 10929704, 11152984); Doxepin (PMID 9537821, 19179941); Nefazodone (PMID 7475971, 9472845, 9537821, 7649970, 9098663); Desipramine (PMID 12464448, 16140280, 16300628, 9422361, 9537821); Dexfenfluramine (PMID 11259539, 11325413, 14515341, 14675103, 15266556); Clomipramine (PMID 10613618, 12647451, 12695316, 14993096, 9305421, 9537821, 17471183); Methamphetamine (PMID 17673199, 20226815, 19607959); Milnacipran (PMID 16869117, 3005901); Mianserin (PMID 9537821); Vilazodone (PMID 12183683, 15507223); Desvenlafaxine (PMID 16675639, 17673606, 19698900, 19086875, 20944767, 19919295); Dexmethylphenidate (PMID 10199939, 10414438, 17154506)

## Gene Ontology
Biological process: vasoconstriction; response to drug; response to nutrient; response to hypoxia; circadian rhythm; protein homooligomerization; cellular response to retinoic acid; positive regulation of gene expression; response to estradiol stimulus; response to toxin; memory; protein oligomerization; negative regulation of neuron differentiation; social behavior; positive regulation of cell cycle; sperm ejaculation; negative regulation of organ growth; thalamus development; cellular response to cGMP; negative regulation of synaptic transmission, dopaminergic; serotonin uptake; brain morphogenesis; negative regulation of cerebellar granule cell precursor proliferation
Cellular component: cytosol; endomembrane system; integral to plasma membrane; membrane raft; endosome membrane
Component: integral to plasma membrane; cell part; membrane; integral to membrane; intrinsic to membrane; membrane part
Function: serotonin:sodium symporter activity; neurotransmitter:sodium symporter activity; neurotransmitter transporter activity; transporter activity; transmembrane transporter activity
Molecular function: actin filament binding; cocaine binding; serotonin transmembrane transporter activity; serotonin:sodium symporter activity
Process: neurotransmitter transport; establishment of localization; transport

## References
PMID 15489334, PMID 10391209, PMID 19270731, PMID 8452685, PMID 7681602, PMID 7684072, PMID 16803896, PMID 16870614, PMID 17506858, PMID 18227069, PMID 14593431, PMID 12869649, PMID 12869766, PMID 15635638